methylenediurea + H2O = N-(carboxyaminomethyl)urea + NH4(+)
Rhea reaction RHEA:22240

Left side:
- methylenediurea: CHEBI:10790; formula C3H8N4O2, charge 0; SMILES NC(=O)NCNC(N)=O
- H2O [water]: CHEBI:15377; formula H2O, charge 0; SMILES O
Right side:
- N-(carboxyaminomethyl)urea [N-(carboxylatoaminomethyl)urea]: CHEBI:57415; formula C3H6N3O3, charge -1; SMILES NC(=O)NCNC(=O)[O-]
- NH4(+) [ammonium]: CHEBI:28938; formula H4N, charge 1; SMILES [NH4+]
Reaction SMILES (left to right): NC(=O)NCNC(N)=O.[H]O[H]>>NC(=O)NCNC(=O)[O-].[H][N+]([H])([H])[H]
Status: approved, chemically balanced.
Cross-references: MetaCyc RXN-13199; KEGG R05170
Comment: RHEA:22240 part of RHEA:15929. Published in: Jahns, T., Schepp, R., Kaltwasser, H. Purification and characterisation of an enzyme from a strain of Ochrobactrum anthroπ that degrades condensation products of urea and formaldehyde (ureaform). Can. J. Microbiol. 43 (1997) 1111–1117. DOI: 10.1139/m97-159 Koivunen, M.E., Morisseau, C., Newman, J.W., Horwath, W.R. and Hammock, B.D. Purification and characterization of a methylene urea-hydrolyzing enzyme from Rhizobium radiobacter (Agrobacterium tumefaciens). Soil Biol. Biochem. 35 (2003) 1433–1442. DOI: 10.1016/S0038-0717(03)00237-2
